Caption: Metabolism of other amino acids and fatty acids. The different compounds that are generated in each metabolic pathway are showed and those harboring important organoleptic properties for cheese are colored in orange. The different metabolic pathways can be followed according to the corresponding arrows. Between every pair of compounds, the genes involved in such reactions are shown with their KO name. TPM values of each gene are shown as colored diamonds next to their corresponding KO name, which is colored in blue or green if significant transcription was identified for such KO day 30 or 90, respectively (p < 0.05). Next to the KO names, the horizontal bar-plots represent the percentage of transcripts for that KO and ripening time that was associated with the different taxa.
Paper: Metatranscriptomic Analyses Unravel Dynamic Changes in the Microbial and Metabolic Transcriptional Profiles in Artisanal Austrian Hard-Cheeses During Ripening. Narciso Martín Quijada, et al. Front Microbiol. 2022;13:813480. PMC8921697, F5
Pathway figure: Metatranscriptomic Analyses Unravel Dynamic Changes in the Microbial and Metabolic Transcriptional Profiles in Artisanal Austrian Hard-Cheeses During Ripening
